Candidate Mus musculus genes, from OCR of the figure and alias matching: Mt2, Mt1, Rgs20, Cat

Caption: Principal melatonin-receptor signaling pathways. Depending on the type of melatonin-receptor complexes present in cells (MT1 homomers, MT2 homomers, or MT1/MT2 heteromers), the depicted signaling pathways are activated upon melatonin stimulation. Thickness of the arrows represents the potency and efficiency of the activation of the pathway. DAG, diacylglycerol; ERK, extracellular signal-regulated kinase; IP3, inositol triphosphate; MUPP1, multi-PDZ domain protein 1; pCREB, phospho-cAMP-response element-binding protein; PLC, phospholipase C; PKA, protein kinase A; PKC, protein kinase C; RGS20, regulator of G protein signaling 20; sGC, soluble guanylyl cyclase.
Paper: Melatonin receptors: latest insights from mouse models. Gianluca Tosini, et al. Bioessays. ;36(8):778-787. PMC4151498, Figure 2
Pathway figure: Principal melatonin-receptor signaling pathways
